Creatine Deficiency, Guanidinoacetate Methyltransferase Deficiency (SMP0000504, PW000480)

Organism: Homo sapiens
Category: Metabolite Pathway / Disease

Reactions and transport
1. Carbon dioxide + 2 Adenosine triphosphate + Ammonia + Water => Carbamoyl phosphate + Phosphoric acid + 2 Adenosine diphosphate; catalyst: Carbamoyl-phosphate synthase [ammonia], mitochondrial (CPS1); EC 6.3.4.16; in Mitochondrion
2. Carbamoyl phosphate + Ornithine => Citrulline + Phosphate; catalyst: Ornithine carbamoyltransferase, mitochondrial (OTC); EC 2.1.3.3; in Mitochondrial Matrix
3. Transport: 0 Citrulline [Mitochondrial Matrix] + Ornithine [Cytoplasm] => 0 Citrulline [Cytoplasm] + Ornithine [Mitochondrial Matrix]; transporter: Mitochondrial ornithine transporter 1 (SLC25A15)
4. L-Aspartic acid + Citrulline + Adenosine triphosphate => Adenosine monophosphate + Argininosuccinic acid + Pyrophosphate; catalyst: Argininosuccinate synthase (ASS1); EC 6.3.4.5; in Cytoplasm
5. 2 Argininosuccinic acid => Fumaric acid + L-Arginine; catalyst: Argininosuccinate lyase (ASL); EC 4.3.2.1; in Cytoplasm
6. L-Arginine + Water => Ornithine + Urea; catalyst: Arginase-1 (ARG1); EC 3.5.3.1; in Cytoplasm
7. 4 Oxygen + 2 L-Arginine + 3 NADPH => 2 Nitric oxide + 3 NADP + 2 N(omega)-Hydroxyarginine + 4 Water; catalyst: Nitric-oxide synthase, brain (NOS1); EC 1.14.13.39; in Cell Membrane
8. Glycine + L-Arginine <=> Guanidoacetic acid + Ornithine; catalyst: Glycine amidinotransferase, mitochondrial (GATM); EC 2.1.4.1; in Mitochondrial Matrix
9. Guanidoacetic acid + S-Adenosylmethionine => Creatine + S-Adenosylhomocysteine; catalyst: Guanidinoacetate N-methyltransferase (GAMT); EC 2.1.1.2; in Cytoplasm
10. Creatine + Adenosine triphosphate => Phosphocreatine + Adenosine diphosphate; catalyst: Creatine kinase B-type (CKB); EC 2.7.3.2; in Cytoplasm
11. L-Arginine + tRNA(Arg) + Adenosine triphosphate => Adenosine monophosphate + Pyrophosphate + L-Arginyl-tRNA(Arg); catalyst: Probable arginine--tRNA ligase, mitochondrial (RARS2); EC 6.1.1.19; in Mitochondrial Matrix
12. Oxoglutaric acid + Ornithine <=> L-Glutamic γ-semialdehyde + L-Glutamic acid; catalyst: Ornithine aminotransferase, mitochondrial (OAT); EC 2.6.1.13; in Mitochondrial Matrix
13. Water + L-Glutamic acid + NAD => Ammonia + Oxoglutaric acid + NADH; catalyst: Glutamate dehydrogenase 1, mitochondrial (GLUD1); EC 1.4.1.3; in Mitochondrial Matrix
14. L-Glutamic γ-semialdehyde + Water + NAD => L-Glutamic acid + NADH + Hydrogen Ion; catalyst: Delta-1-pyrroline-5-carboxylate dehydrogenase, mitochondrial (ALDH4A1); EC 1.2.1.88; in Mitochondrial Matrix
15. L-Glutamic γ-semialdehyde <=> 1-Pyrroline-5-carboxylic acid; spontaneous; in Mitochondrial Matrix
16. 2 Water + 1-Pyrroline-5-carboxylic acid + NAD <=> L-Glutamic acid + NADH; catalyst: Delta-1-pyrroline-5-carboxylate dehydrogenase, mitochondrial (ALDH4A1); EC 1.2.1.88; in Mitochondrial Matrix
17. 1-Pyrroline-5-carboxylic acid <=> L-Proline; catalyst: Proline dehydrogenase 1, mitochondrial (PRODH); EC 1.5.5.2; in Mitochondrial Matrix
18. L-Proline => D-Proline; in Cytosol
19. D-Proline + Water + Oxygen => 1-Pyrroline-2-carboxylic acid + Hydrogen peroxide + Ammonia; catalyst: D-amino-acid oxidase (DAO); EC 1.4.3.3; in Lysosome
20. Adenosine triphosphate + tRNA(Pro) + L-Proline => Adenosine monophosphate + L-Prolyl-tRNA(Pro) + Pyrophosphate; catalyst: Bifunctional glutamate/proline--tRNA ligase (EPRS1); EC 6.1.1.17; in Cytoplasm
21. L-Proline + NAD => 1-Pyrroline-5-carboxylic acid + NADH; catalyst: Pyrroline-5-carboxylate reductase 2 (PYCR2); EC 1.5.1.2; in Cytoplasm
22. Oxygen + Oxoglutaric acid + L-Proline => 4-Hydroxyproline + Carbon dioxide + Succinic acid; catalyst: Prolyl 4-hydroxylase (P4HA3); EC 1.14.11.2; in Cytoplasm
23. Water + 4-Hydroxyproline + Oxygen => 1-Pyrroline-4-hydroxy-2-carboxylate + Hydrogen peroxide + Ammonia; catalyst: D-amino-acid oxidase (DAO); EC 1.4.3.3; in Lysosome
24. 4-Hydroxyproline <=> Pyrroline hydroxycarboxylic acid; catalyst: Proline dehydrogenase 1, mitochondrial (PRODH); EC 1.5.5.2; in Mitochondrial Matrix
25. NAD + Water + Pyrroline hydroxycarboxylic acid => 4-Hydroxy-L-glutamic acid + NADPH; catalyst: Delta-1-pyrroline-5-carboxylate dehydrogenase, mitochondrial (ALDH4A1); EC 1.2.1.88; in Mitochondrion
26. Oxalacetic acid + 4-Hydroxy-L-glutamic acid => L-Aspartic acid + 4-Hydroxy-2-oxoglutaric acid; catalyst: Aspartate aminotransferase, cytoplasmic (GOT1); in Cytosol
27. 4-Hydroxy-L-glutamic acid <=> L-4-Hydroxyglutamate semialdehyde; catalyst: Proline dehydrogenase 1, mitochondrial (PRODH); EC 1.5.5.2; in Mitochondrion
28. NAD + 4-Hydroxy-L-glutamic acid + Water => NADPH + L-4-Hydroxyglutamate semialdehyde; catalyst: Delta-1-pyrroline-5-carboxylate dehydrogenase, mitochondrial (ALDH4A1); EC 1.2.1.88; in Mitochondrion
29. Pyrroline hydroxycarboxylic acid <=> L-4-Hydroxyglutamate semialdehyde; spontaneous; in Mitochondrion
30. 4-Hydroxyproline + NAD => NADH + Pyrroline hydroxycarboxylic acid; catalyst: Pyrroline-5-carboxylate reductase 2 (PYCR2); EC 1.5.1.2; in Cytoplasm

Linked pathways
D-Arginine and D-Ornithine Metabolism (SMP0000036) via Ornithine, L-Arginine; Alanine Metabolism (SMP0000055) via L-Aspartic acid; Citric Acid Cycle (SMP0000057) via Fumaric acid

Proteins
Delta-1-pyrroline-5-carboxylate dehydrogenase, mitochondrial (ALDH4A1, P30038); Ornithine aminotransferase, mitochondrial (OAT, P04181); Carbamoyl-phosphate synthase [ammonia], mitochondrial (CPS1, P31327); Probable arginine--tRNA ligase, mitochondrial (RARS2, Q5T160); Proline dehydrogenase 1, mitochondrial (PRODH, O43272); Bifunctional glutamate/proline--tRNA ligase (EPRS1, P07814); Prolyl 4-hydroxylase subunit alpha-3 (P4HA3, Q7Z4N8); Aspartate aminotransferase, cytoplasmic (GOT1, P17174); Pyrroline-5-carboxylate reductase 2 (PYCR2, Q96C36); Arginase-1 (ARG1, P05089); Argininosuccinate lyase (ASL, P04424); Glycine amidinotransferase, mitochondrial (GATM, P50440); Creatine kinase B-type (CKB, P12277); D-amino-acid oxidase (DAO, P14920); Argininosuccinate synthase (ASS1, P00966); Mitochondrial ornithine transporter 1 (SLC25A15, Q9Y619); Nitric oxide synthase, brain (NOS1, P29475); Ornithine carbamoyltransferase, mitochondrial (OTC, P00480); Guanidinoacetate N-methyltransferase (GAMT, Q14353); Glutamate dehydrogenase 1, mitochondrial (GLUD1, P00367)

Metabolites
1-Pyrroline-2-carboxylic acid; 1-Pyrroline-4-hydroxy-2-carboxylate; 1-Pyrroline-5-carboxylic acid; 4-Hydroxy-2-oxoglutaric acid; 4-Hydroxy-L-glutamic acid; 4-Hydroxyproline; Adenosine diphosphate; Adenosine monophosphate; Adenosine triphosphate; Ammonia; Argininosuccinic acid; Carbamoyl phosphate; Carbon dioxide; Citrulline; Creatine; D-Proline; Fumaric acid; Glycine; Guanidoacetic acid; Hydrogen Ion; Hydrogen peroxide; L-4-Hydroxyglutamate semialdehyde; L-Arginine; L-Aspartic acid; L-Glutamic acid; L-Glutamic γ-semialdehyde; L-Proline; N(omega)-Hydroxyarginine; NAD; NADH; NADP; NADPH; Nitric oxide; Ornithine; Oxalacetic acid; Oxoglutaric acid; Oxygen; Phosphate; Phosphocreatine; Phosphoric acid; Pyrophosphate; Pyrroline hydroxycarboxylic acid; S-Adenosylhomocysteine; S-Adenosylmethionine; Succinic acid; Urea; Water

Description
Guanidinoacetate methyltransferase deficiency, also called GAMT deficiency, is a rare inborn error of metabolism (IEM) and autosomal recessive disorder of creatine metabolism caused by a defective guanidinoacetate methyltransferase (GAMT). GAMT catalyzes the conversion of guanidinoacetate into creatine which is used by creatine kinase to resynthesize adenosine triphosphate (ATP) from adenosine diphosphate (ADP). This disease is characterized by a large accumulation of guanidinoacetate and a decrease in creatine in the blood and urine. Symptoms of the disease include developmental delay, hypotonia, and seizures. Treatment with creatine supplementation is very effective. It is estimated that GAMT deficiency affects 1 in 250 000 individuals.

References
PMID 23583224, PMID 9386672, PMID 19030957, PMID 9806879, PMID 6194510, PMID 6321498, PMID 11941481, PMID 3391281, PMID 3463959, PMID 2644168, PMID 9711878, PMID 12955727, PMID 11474210, PMID 3426581, PMID 3377777, PMID 3399399, PMID 3456579, PMID 3816496, PMID 2507357, PMID 8621661